Relations of Homo sapiens MEGF11 in Comparative Toxicogenomics Database, through Pathway Commons

MEGF11 is affected by Aflatoxin B2 alpha [PMID 30157460]; Arsenic [PMID 25304211]; Resveratrol [PMID 23557933]; aristolochic acid A [PMID 33212167]; benzo[a]pyrene [PMID 27901495, 30157460]; benzo[e]pyrene [PMID 30157460]; bisphenol A [PMID 31601247]; ethylparaben [PMID 37690743]; methapyrilene [PMID 30157460]; pentanal [PMID 26079696]; propanal [PMID 26079696]; valproic acid [PMID 17963808, 23179753, 25979313, 27188386, 28001369]; zoledronic acid [PMID 24714768].